Kinetic measurements of one enzymatic reaction
Homo sapiens: triacylglycerol lipase (EC 3.1.1.3).
  forward direction; pH 7.5, 25 °C; Km(1-Monoacetin) 0.47 M, concentration(Taurocholate) 0.002 M

Reaction: H2O + 1-Monoacetin <-> Acetate + Glycerol (SABIO-RK)